KMT5A
Type: protein
Organism: Homo sapiens
Identifier: Q9NQR1
Protein name: N-lysine methyltransferase KMT5A

Curated causal relations that act on it:
- CDK1 (Cyclin-dependent kinase 1) stabilizes KMT5A by phosphorylation at Ser100 (SKIYSYMsPNKCSGM).
  Evidence (PMID 20966048; Homo sapiens): We found that PR-Set7 is phosphorylated at Ser 29 (S29) specifically by the cyclin-dependent kinase 1 (cdk1)/cyclinB complex, primarily from prophase through early anaphase, subsequent to global accumulation of H4K20me1. While S29 phosphorylation did not affect PR-Set7 methyltransferase activity, this event resulted in the removal of PR-Set7 from mitotic chromosomes. S29 phosphorylation also functions to stabilize PR-Set7 by directly inhibiting its interaction with the anaphase-promoting complex (APC), an E3 ubiquitin ligase.
- CyclinB/CDK1 (complex: CDK1, CCNB1) stabilizes KMT5A by phosphorylation at Ser100 (SKIYSYMsPNKCSGM).
  Evidence (PMID 20966048; Homo sapiens): First, we found that pr-set7 is phosphorylated at ser 29 (s29) specifically by the cyclin-dependent kinase 1 (cdk1)/cyclinb complex, s29 phosphorylation also functions to stabilize pr-set7 by directly inhibiting its interaction with the anaphase-promoting complex (apc), an e3 ubiquitin ligase.
- CDC14A (Dual specificity protein phosphatase CDC14A) destabilizes KMT5A by dephosphorylation at Ser100 (SKIYSYMsPNKCSGM).
  Evidence (PMID 20966048; Homo sapiens): The dephosphorylation of S29 during late mitosis by the Cdc14 phosphatases was required for APC(cdh1)-mediated ubiquitination of PR-Set7 and subsequent proteolysis.
- CDC14B (Dual specificity protein phosphatase CDC14B) destabilizes KMT5A by dephosphorylation at Ser100 (SKIYSYMsPNKCSGM).
  Evidence (PMID 20966048; Homo sapiens): The dephosphorylation of S29 during late mitosis by the Cdc14 phosphatases was required for APC(cdh1)-mediated ubiquitination of PR-Set7 and subsequent proteolysis.